Caption: Scheme for PHB synthesis pathway including responsible enzymes based on RAST server annotations of B. marmarensis genome (continuous line arrows: paths for PHB synthesis; dotted line arrows: paths that cause decrease in PHB synthesis).
Paper: Investigation of the Physiology of the Obligate Alkaliphilic Bacillus marmarensis GMBE 72T Considering Its Alkaline Adaptation Mechanism for Poly(3-hydroxybutyrate) Synthesis. Yağmur Atakav, et al. Microorganisms. 2021 Feb;9(2):462. PMC7926669, F6
Pathway figure: Scheme for PHB synthesis pathway including responsible enzymes based on RAST server annotations of B
